itab
Organism: Homo sapiens
Source: HPMR, functional category of intercellular communication
Parent category: receptor

Members (9):
- ITGA10, ITGA3, ITGA4, ITGA5, ITGA6, ITGA7, ITGA8, ITGA9, ITGAV